Neural and Cellular Mechanisms of Fear and Extinction Memory Formation
Neural and Cellular Mechanisms of Fear and Extinction Memory Formation. Caitlin A. Orsini, et al. Neurosci Biobehav Rev. ;36(7):1773-1802. PMC3345303, Figure 2

During strong postysnaptic depolarization, which is mediated by AMPA receptors (AMPA-R), calcium (Ca2+) entry through NMDA receptors (NMDA-R) and voltage-gated calcium channels (VGCC) initiates synaptic plasticity. Calcium-dependent protein kinases (e.g. protein kinase A, protein kinase C and protein kinase M ζ, and Ca2+/calmodulin protein kinase II) regulate the trafficking of AMPA-Rs into the synapse as well as the activation of the ERK/MAPK pathway, which can directly interact with transcription factors, such as CREB, within the nucleus. Calcium ions can also travel directly to the nucleus and interact with Ca2+/calmodulin kinase IV, also leading to the activation of CREB. Gene transcription within the nucleus results in a plethora of newly synthesized proteins, such as brain-derived neurotrophic factor (BDNF), activity-regulated cytoskeleton-associated protein (Arc) and c-fos. Importantly, BDNF regulates the ERK/MAPK pathway (), in addition to activating mammalian target of rapamycin (mTOR; ). mTOR activation results in the insertion of AMPA-R subunits into the membrane as well as the regulation of protein synthesis. In addition, BDNF is secreted from the neuron and binds to TrkB receptors, which are thought to be important for the late phase of long-term potentiation (; ). Arc protein, in contrast, interacts with actin filaments of the cytoskeleton; this interaction has been shown to be crucial for changes in structural plasticity, such as dendritic spine enlargement in neurons ().

Candidate Homo sapiens genes, from OCR of the figure and alias matching: PKM, BDNF, ARC, MTOR
